Ortholog: tRNA threonylcarbamoyladenosine biosynthesis protein TsaB
KEGG ortholog K14742
Symbol: tsaB

Functional classification
KEGG Orthology (KO) > Brite Hierarchies > Protein families: genetic information processing > Transfer RNA biogenesis
Transfer RNA biogenesis > Prokaryotic type > tRNA modification factors > Other tRNA modification factors

Genes in model organisms
Escherichia coli K-12 MG1655: tsaB
Bacillus subtilis subsp. subtilis 168: ydiC
Mycobacterium tuberculosis H37Rv: Rv3421c
Pseudomonas aeruginosa PAO1: PA3685
Synechocystis sp. PCC 6803: sll1063

Cross-references
COG: COG1214

References
Jeudy S et al. Preliminary crystallographic analysis of the Escherichia coli YeaZ protein using the anomalous signal of a gadolinium derivative. Acta Crystallogr Sect F Struct Biol Cryst Commun 61:848-51 (2005) doi:10.1107/S1744309105025856
Deutsch C et al. Biosynthesis of threonylcarbamoyl adenosine (t6A), a universal tRNA nucleoside. J Biol Chem 287:13666-73 (2012) doi:10.1074/jbc.M112.344028
